Pathway figure: Opioid activity in cancer
Paper: Pain, opioid therapy, and survival: a needed discussion. Diane M. Novy, et al. Pain. 2020 Mar;161(3):496-501. PMC7017938, F1
Candidate Homo sapiens genes, from OCR of the figure and alias matching: RHO, MMP9, MMP2, TIMP1, EGFR, MT-CO2, PDGFRB, STAT3

Caption: Mechanisms of opioid activity in cancer. Preclinical and clinical studies demonstrate multiple signaling pathways and cellular effects stimulated by morphine and/or MOR, leading to progression of cancer and metastasis (left side). MOR directly and through coactivation of receptor tyrosine kinases for growth factors, VEGFR2, EGFR, and PDGFRβ stimulates mitogenic and survival-promoting signaling through MAPK/ERK, Stat3, and PKB/Akt in endothelial and/or tumor cells. Simultaneously, morphine activates S1P3R through Rho/ROCK pathway after the recruitment of p115 Rho GEF by MOR, leading to increased vascular permeability. Inhibition of NK cells and activation of mast cells by morphine further abrogates protective antitumor effects and simultaneous release of procancer cytokines and neuropeptides such as substance P, respectively. In addition, stimulation of COX2 leads to formation of PGE2, which has proangiogenic and pronociceptive activity and thus may even increase pain. Together, morphine/opioid-induced cellular effects and signaling pathways lead to endothelial and tumor cell proliferation, migration, invasion and EMT, immunosuppression, and increased vascular permeability, which is critical to tumor cell infiltration and metastasis, thus promoting cancer progression and metastasis. Although most of the strong evidence is from human tumor and endothelial cells and mouse models of cancer and metastasis, there are emerging data from clinical studies (mostly retrospective) showing the association of MOR with these signaling pathways and/or cellular activation in lung, prostate, and pancreatic cancer, leading to cancer progression and shorter survival. Conversely, antitumor effects of morphine/opioids through modulation of HIF1α, p38 MAPK, VEGF, MMPs, and TIMPs in endothelial and/or tumor cells lead to inhibition of cancer progression in mice. However, the only study in a clinical setting failed to replicate the preclinical observations on MMPs. COX2, cyclooxygenase 2; EGFR, epidermal growth factor receptor; ERK, extracellular signal–regulated kinase; GEF, guanine nucleotide exchange factor; GPCR, G-protein–coupled receptor; HIF1α, hypoxia inducible factor 1 α; MAPK, mitogen-activated protein kinase; MOR, mu-opioid receptor; NK cell, natural killer cell; NO, nitric oxide; PDGFR, platelet-derived growth factor; PGE2, prostaglandin E2; ROCK, rho-associated protein kinase; RTK, receptor tyrosine kinase; S1P3R, sphingosine 1 phosphate receptor 3; Stat3, signal transducer and activator of transcription 3; TIMP, tissue inhibitor of metalloprotease; VEGF, vascular endothelial growth factor; VEGFR2, vascular endothelial growth factor receptor 2.
